Organism: Homo sapiens
Type: enzyme
EC: 2.7.10.1
Location: Membrane; Single-pass type I membrane protein
General function: Involved in ephrin receptor activity
Specific function: Receptor for members of the ephrin-A family. Binds to ephrin-A1, -A2, -A3, -A4 and -A5
Domains: SAM_1 (PF00536), Pkinase_Tyr (PF07714), Ephrin_lbd (PF01404), fn3 (PF00041)

Associated metabolites
Adenosine triphosphate; ADP

Gene Ontology
Component: integral to plasma membrane; cell part; membrane; membrane part; intrinsic to membrane; integral to membrane
Function: protein kinase activity; protein tyrosine kinase activity; transmembrane receptor protein tyrosine kinase activity; ephrin receptor activity; transferase activity, transferring phosphorus-containing groups; binding; catalytic activity; transferase activity; kinase activity; nucleoside binding; purine nucleoside binding; adenyl nucleotide binding; protein binding; adenyl ribonucleotide binding; atp binding
Process: metabolic process; phosphate metabolic process; enzyme linked receptor protein signaling pathway; transmembrane receptor protein tyrosine kinase signaling pathway; phosphorus metabolic process; protein amino acid phosphorylation; cellular metabolic process; phosphorylation; cell surface receptor linked signaling pathway; signaling pathway; signaling

References
PMID 15815621, PMID 19369195, PMID 18083107, PMID 17974005, PMID 17344846, PMID 9191074, PMID 7898931

Protein: Ephrin type-A receptor 5 (gene EPHA5, UniProt P54756, HMDBP01168, locus 4q13.1); also called EHK-1, EK7, EPH homology kinase 1, EPH-like kinase 7, hEK7